A KEGG ortholog group

## Functional classification
* KEGG Orthology (KO) > Not Included in Pathway or Brite > Unclassified: metabolism > Enzymes with EC numbers
* Enzymes > 3. Hydrolases > 3.1  Acting on ester bonds > 3.1.21  Endodeoxyribonucleases producing 5'-phosphomonoesters > 3.1.21.1  this ortholog

This ortholog is deoxyribonuclease I.
KEGG ortholog K01150
Symbol: endA
EC: 3.1.21.1

## Genes in model organisms
* Escherichia coli K-12 MG1655: endA
* Pseudomonas aeruginosa PAO1: endA

## Cross-references
* COG: COG2356
* GO: 0004530

## References
* Jekel M and Wackernagel W. The periplasmic endonuclease I of Escherichia coli has amino-acid sequence homology to the extracellular DNases of Vibrio cholerae and Aeromonas hydrophila. Gene 154:55-9 (1995) PMID:7867949
